MNXR158002: reaction in the MetaNetX namespace

Reaction: Oxidized electron acceptor + (R)-lactate = Reduced electron acceptor + pyruvate
Not balanced or not checked.

The same reaction in each source database:
- BiGG HAAOR: 2 H+ + Pyruvate + Reduced electron acceptor = D-Lactate + Oxidized electron acceptor
